Harmalol (cpd03946) in ModelSEED biochemistry

formula C12H13N2O, charge 1, mass 198.0; SMILES CC1=[NH+]CCc2c1[nH]c1cc(O)ccc21; InChIKey RHVPEFQDYMMNSY-UHFFFAOYSA-O

Synonyms: 1-methyl-4,9-dihydro-3H-beta-carbolin-7-ol

KEGG C06537; MetaCyc CPD-9938

Formed in:
- Tryptamine => Harmalol (rxn25498)
Consumed in:
- Harmalol + Methylated-methyl-acceptors <=> H+ + Harmaline + Demethylated-methyl-acceptors (rxn25499)
- Harmalol => 2 H+ + harmol (rxn25501)
- Harmalol + Acceptor <=> harmol + Donor-H2 (rxn41723)